PTK2B (PTK2B protein tyrosine kinase 2 beta)
Signalling relations curated in SPIKE. Organism: Homo sapiens.

Upstream: MYC inhibits (-) PTK2B by transcription regulation. MYC putative target genes [Zeller 2006, PMID 17093053]
Upstream: PTK2B activates (+) PTK2B by phosphorylation [Ganju 1997, PMID 9091579]
Upstream: PTPN11 inhibits (-) PTK2B by dephosphorylation [Chauhan 2000, PMID 10880513]
Downstream: PTK2B activates (+) STAP1 by phosphorylation [Ohya 1999, PMID 10518561]
Downstream: PTK2B activates (+) PTK2B by phosphorylation [Ganju 1997, PMID 9091579]
Interacts with: EGFR (IP) [PMID 16713569]; AHSG (Y2H) [PMID 18624398]; RASA1 (IP) [PMID 16713569]; PXN (IP) [PMID 9091579, 16713569]; IL7R [PMID 10702271]; PTPN11 [PMID 10880513]; LCK [PMID 9257837]; PPL [PMID 12244133]; PDCD6IP (IP) [PMID 15557335]; NCOA4 (Y2H) [PMID 18624398]; BCL10 (IP) [PMID 16280327]; RHOU (Y2H) [PMID 18086875]; FYN (IP) [PMID 10867021, 16713569]; PIK3R1 (IP) [PMID 16713569]; DNAJB1 (Y2H) [PMID 18624398]; GRB2 (IP) [PMID 9091579, 16713569]; SETDB1 (IP) [PMID 17577629]; SH2D3C [PMID 12486027]; MAP3K4 [PMID 15601262]; SRC (IP) [PMID 14963038, 16713569]; ASXL1 (Y2H) [PMID 18624398]; SHC1 (IP) [PMID 16713569]; JAK1 [PMID 10702271]; CBL (IP) [PMID 16713569]; APOH (Y2H) [PMID 18624398]
Interacts with: PTK2B [PMID 7891724]; PTK2B [PMID 7891724]; TGFB1I1 (IP) [PMID 16713569]; COMMD1 (Y2H) [PMID 18624398]; CRK (IP) [PMID 16713569]; JAK3 [PMID 9512511]; EWSR1 (IP) [PMID 16713569]; ERBB2 (IP) [PMID 16713569]; VAV1 (IP) [PMID 16713569]; SH3RF1 [PMID 17535800]; ZAP70 [PMID 10867021]; MAP3K5 [PMID 11154276]; NPHP1 (IP) [PMID 16713569]